3-Indoleacetaldoxime (cpd01880) in ModelSEED biochemistry

formula C10H10N2O, charge 0, mass 174.0; SMILES O/N=C/Cc1c[nH]c2ccccc12; InChIKey ZLIGRGHTISHYNH-WUXMJOGZSA-N

Synonyms: (E)-(1H-indol-3-yl)acetaldehyde oxime; (E)-(indol-3-yl)acetaldehyde oxime; (E)-3-indoleacetaldoxime; (E)-Indol-3-ylacetaldoxime; (E)-indol-3-ylacetaldoxime; (E)-indole-3-acetaldehyde oxime; (E)-indole-3-acetaldoxime; Indole-3-acetaldehyde oxime

KEGG C02937; MetaCyc INDOLE-3-ACETALDOXIME; ChEBI 17545

Formed in:
- N-Hydroxyl-tryptamine <=> 2 H+ + 3-Indoleacetaldoxime (rxn14001, EC 2.5.1.-)
- 2 NADPH + 2 O2 + L-Tryptophan + 2 H+ => 3 H2O + 2 NADP + CO2 + 3-Indoleacetaldoxime (rxn14002, EC 1.14.13.125)
- H+ + N,N-Dihydroxy-L-tryptophan => H2O + CO2 + 3-Indoleacetaldoxime (rxn16428, EC 1.14.13.125)
- NADPH + O2 + L-Tryptophan => NADP + CO2 + 3-Indoleacetaldoxime (rxn30786)
- NADPH + O2 + L-Tryptophan => H2O + NADP + ADP + CO2 + 3-Indoleacetaldoxime (rxn31729, EC 1.14.13.-)
- NADPH + O2 + L-Tryptophan => H2O + NADP + CO2 + H+ + 3-Indoleacetaldoxime (rxn32337, EC 1.14.13.-)
- 3-Indoleacetaldoxime [inside] <=> 3-Indoleacetaldoxime [outside] (rxn33482)
- 2 O2 + L-Tryptophan + 2 Reduced flavin <=> 3 H2O + CO2 + 2 H+ + 3-Indoleacetaldoxime + 2 Flavin (rxn43101, EC 1.14.14.156)
- N-Hydroxyl-tryptamine + Acceptor <=> 3-Indoleacetaldoxime + Donor-H2 (rxn43544)
- 2 O2 + L-Tryptophan + 2 reduced [NADPH--hemoprotein reductase] <=> 3 H2O + CO2 + 2 H+ + 3-Indoleacetaldoxime + 2 oxidized [NADPH--hemoprotein reductase] (rxn50164)
Consumed in:
- 3-Indoleacetaldoxime => H2O + 3-Indoleacetonitrile (rxn02864, EC 4.99.1.6)
- NADPH + O2 + H+ + 3-Indoleacetaldoxime <=> H2O + NADP + IAOx N-oxide (rxn14107, EC 1.14.-.-)
- NADPH + O2 + H+ + L-Cysteine + 3-Indoleacetaldoxime => 2 H2O + NADP + S-(Indolylmethylthiohydroximoyl)-L-cysteine (rxn14354)
- 3-Indoleacetaldoxime => Indoleacetaldehyde (rxn15763, EC 1.7.3.-)
- 3-Indoleacetaldoxime <=> (Z)-3-indoleacetaldoxime (rxn22370)
- 2 NADPH + O2 + L-Cysteine + 3-Indoleacetaldoxime => 2 H2O + 2 NADP + S-(Indolylmethylthiohydroximoyl)-L-cysteine (rxn23704)
- O2 + GSH + 3-Indoleacetaldoxime + Reduced flavin <=> 2 H2O + H+ + Flavin + indole-3-acetohydroximoyl-glutathione (rxn43049, EC 1.14.14.45)
- O2 + 3-Indoleacetaldoxime + Reduced flavin <=> H2O + H+ + Flavin + indole-3-acetonitrile oxide (rxn44639)
- O2 + 3-Indoleacetaldoxime + Reduced flavin <=> 3 H2O + H+ + Flavin + dehydro(indole-3-yl)acetonitrile (rxn45090, EC 1.14.14.M36)
- O2 + GSH + 3-Indoleacetaldoxime + reduced [NADPH--hemoprotein reductase] <=> 2 H2O + H+ + (E)-1-(glutathione-S-yl)-2-(1H-indol-3-yl)acetohydroximate + oxidized [NADPH--hemoprotein reductase] (rxn53275)
- O2 + 3-Indoleacetaldoxime + reduced [NADPH--hemoprotein reductase] <=> H2O + H+ + IAOx N-oxide + oxidized [NADPH--hemoprotein reductase] (rxn53276)
- O2 + 3-Indoleacetaldoxime + Reduced flavin <=> 2 H2O + H+ + Flavin + 2-hydroxy-2-(1H-indol-3-yl)acetonitrile (rxn58726)